Organism: Hahella chejuensis (strain KCTC 2396)

Sub-pathway: L-valine from pyruvate
Step 2 of 4: Ketol-acid reductoisomerase (NADP(+)), gene ilvC (HCH_05914), UniProt Q2S9V9, EC 1.1.1.86
  (2R)-2,3-dihydroxy-3-methylbutanoate + NADP(+) = (2S)-2-acetolactate + NADPH + H(+) [RHEA:22068]
  (2R,3R)-2,3-dihydroxy-3-methylpentanoate + NADP(+) = (S)-2-ethyl-2-hydroxy-3-oxobutanoate + NADPH + H(+) [RHEA:13493]
  Cofactors: Mg(2+)
  Evidence for the pathway: by sequence model
Step 3 of 4: Dihydroxy-acid dehydratase, gene ilvD (HCH_05854), UniProt Q2SA20, EC 4.2.1.9
  (2R)-2,3-dihydroxy-3-methylbutanoate => 3-methyl-2-oxobutanoate + H2O [RHEA:24809]
  (2R,3R)-2,3-dihydroxy-3-methylpentanoate => (S)-3-methyl-2-oxopentanoate + H2O [RHEA:27694]
  Cofactors: [2Fe-2S] cluster, Mg(2+)
  Function: Functions in the biosynthesis of branched-chain amino acids. Catalyzes the dehydration of (2R,3R)-2,3-dihydroxy-3-methylpentanoate (2,3-dihydroxy-3-methylvalerate) into 2-oxo-3-methylpentanoate (2-oxo-3-methylvalerate) and of (2R)-2,3-dihydroxy-3-methylbutanoate (2,3-dihydroxyisovalerate) into 2-oxo-3-methylbutanoate (2-oxoisovalerate), the penultimate precursor to L-isoleucine and L-valine, respectively.
  Evidence for the pathway: by sequence model

Pathway: L-valine biosynthesis (amino-acid biosynthesis) in Hahella chejuensis (strain KCTC 2396).
